Organism: Amanita muscaria (Fly agaric) (Agaricus muscarius)

Sub-pathway: trans-cinnamate from L-phenylalanine
Step 1 of 1: Phenylalanine ammonia-lyase, gene PAL, UniProt O93967, EC 4.3.1.24
  L-phenylalanine = (E)-cinnamate + NH4(+) [RHEA:21384]
  Location: Cytoplasm
  Function: Catalyzes the non-oxidative deamination of L-phenylalanine to form trans-cinnamic acid and a free ammonium ion (By similarity). Facilitates the commitment step in phenylpropanoid pathways that produce secondary metabolites such as lignins, coumarins and flavonoids (By similarity).
  Evidence for the pathway: curator inference

Pathway: trans-cinnamate biosynthesis (phenylpropanoid metabolism) in Amanita muscaria (Fly agaric) (Agaricus muscarius).
